Hoxb8: innate immunity interactions
Curated in InnateDB. Organism: Mus musculus.

Phc1 physically associates with Hoxb8 promoter (physical association; Hoxb8 DNA). chromatin immunoprecipitation assay, embryo, PMID 16024804
Phc2 physically associates with Hoxb8 promoter (physical association; Hoxb8 DNA). chromatin immunoprecipitation assay, embryo, PMID 16024804